Adipose tissue plasticity and the pleiotropic roles of BMP signaling
Adipose tissue plasticity and the pleiotropic roles of BMP signaling. Shuwen Qian, et al. J Biol Chem. 2021 Jan-Jun;296:100678. PMC8131923, F5

BMP4 functions in adipocytes and macrophages to promote beige fat biogenesis. BMP4 promotes mitochondrial biogenesis in adipocytes through P38/ATF2/PGC1α pathway; BMP4 stimulates proliferation of M2 macrophages through P38/STAT6/AKT signaling and enhances their potential for stimulating angiogenesis and beiging. M2 macrophages exert paracrine function on adipocytes and endothelia. Whether macrophage synthesize norepinephrine (NE) is controversial. BMP, bone morphogenetic protein.

Candidate Homo sapiens genes, from OCR of the figure and alias matching: STAT6, ATF2, BMP4
Candidate Mus musculus genes, from OCR of the figure and alias matching: Stat6, Atf2, Bmp4
